Main pathway of pyroptosis in SIMI
The Role of Mitochondrial Dysfunction and Inflammatory Response in the Pathogenesis of Sepsis-Induced Myocardial Injury: A Mechanistic Study. An-Bu Liu, et al. J Inflamm Res. 2025;18(NA). PMC12582404, F1

Main pathway of pyroptosis in SIMI. During the onset of SIMI, various stress stimuli lead to mitochondrial dysfunction, with mtDAMPs being released through the mPTP, thereby inducing pyroptosis. Concurrently, extracellular DAMPs and PAMPs can also trigger pyroptosis. Pyroptosis can be classified into two types based on its dependence on caspase-1. In caspase-1 dependent pyroptosis, the process is initiated by the assembly of inflammasomes. Conversely, in caspase-1 independent pyroptosis, it is triggered by the interaction between caspase-4, caspase-5, or caspase-11 (depending on the species) and LPS. Solid black arrows present for direct processes. Black colored dotted squared box present for complex

Candidate Homo sapiens genes, from OCR of the figure and alias matching: NLRP3, GSDMD, IL18
